Relations of Homo sapiens MIR3663HG in Comparative Toxicogenomics Database, through Pathway Commons

MIR3663HG is affected by aflatoxin B1 [PMID 30157460]; benzo[e]pyrene [PMID 30157460]; methapyrilene [PMID 30157460].